A KEGG ortholog group

This ortholog is E3 SUMO-protein ligase ZNF451.
KEGG ortholog K25176
Symbol: ZNF451
EC: 2.3.2.-

[Genes in model organisms]
* Homo sapiens (human): ZNF451
* Mus musculus (house mouse): Zfp451
* Rattus norvegicus (rat): Zfp451
